Curated chemical-gene interactions, Comparative Toxicogenomics Database
Organism: Mus musculus

Effects on cell and tissue processes:
- 6-chloro-2,3,4,9-tetrahydro-1H-carbazole-1-carboxamide inhibits the reaction [Niacin inhibits the reaction [[ferric ammonium citrate results in increased detection of oxidative stress] which results in increased abundance of the compound]], in Skull, Osteoblasts, Cell Line, Mitochondria (PMID 38081572)
- [ferric ammonium citrate results in increased detection of oxidative stress] which results in increased abundance of the compound, in Skull, Osteoblasts, Cell Line, Mitochondria (PMID 38081572)
- ganoderic acid A inhibits the reaction [[Lipopolysaccharides results in increased detection of oxidative stress] which results in increased abundance of the compound], in Skull, Osteoblasts, Cell Line, Transformed, Mitochondria (PMID 39111524)
- [Lipopolysaccharides results in increased detection of oxidative stress] which results in increased abundance of the compound, in Skull, Osteoblasts, Cell Line, Transformed, Mitochondria (PMID 39111524)
- Niacin inhibits the reaction [[ferric ammonium citrate results in increased detection of oxidative stress] which results in increased abundance of the compound], in Skull, Osteoblasts, Cell Line, Mitochondria (PMID 38081572)
- Acetylcysteine inhibits the reaction [[[Lipopolysaccharides results in increased susceptibility to bavachinin] which results in increased reactive oxygen species metabolic process] which results in increased abundance of the compound], in Bone Marrow, Macrophages, Cells, Cultured, Mitochondria (PMID 38969277)
- [[Lipopolysaccharides results in increased susceptibility to bavachinin] which results in increased reactive oxygen species metabolic process] which results in increased abundance of the compound, in Bone Marrow, Macrophages, Cells, Cultured, Mitochondria (PMID 38969277)
- [fluorene-9-bisphenol results in increased superoxide anion generation] which results in increased abundance of the compound, in Embryo, Mammalian, Mitochondria (PMID 39986567)

Compound: 5-(6'-triphenylphosphoniumhexyl)-5,6-dihydro-6-phenyl-3,8-phenanthridinediammine (MeSH C521281)
